prolonged, elevation of serun CCK leads to Increased, Cellular proliferation / hyperplasia of acinar cells
Key event relationship 1098, AOP-Wiki
Upstream event: prolonged, elevation of serun CCK
Downstream event: Increased, Cellular proliferation / hyperplasia of acinar cells

Part of:
- PPARalpha activation leading to pancreatic acinar tumors in the rat and mouse (AOP 166)